A biochemical reaction

Equation:
L-Arabitol + NAD+ <=> L-Ribulose + NADH + H+

Compounds:
* NAD+ (C00003, C21H28N7O14P2)
* NADH (C00004, C21H29N7O14P2)
* H+ (C00080, H)
* L-Ribulose (C00508, C5H10O5)
* L-Arabitol (C00532, C5H12O5)

Substrate-product pairs:
* NAD+ / NADH (RC00001)
* L-Ribulose / L-Arabitol (RC00102)

Pathways:
* Pentose and glucuronate interconversions (map00040)
* Metabolic pathways (map01100)

Name of this reaction: L-arabitol:NAD+ 2-oxidoreductase (L-ribulose-forming)
KEGG reaction R02441

Enzymes:
* L-arabinitol 2-dehydrogenase (EC 1.1.1.13)

Cross-references:
* RHEA: 21359
